6-hydroxybudesonide
Sus scrofa, Comparative Toxicogenomics Database, MeSH C093191

Effects on cell and tissue processes:
- [deoxynivalenol affects regulation of cellular metabolic process] which results in decreased abundance of 6-hydroxybudesonide, in Intestinal Mucosa, Cell Line (PMID 35307453)
